Organism: Saccharomyces cerevisiae S288C
EC: 2.5.1.22

Reactions catalysed
Spermidine + S-Adenosylmethioninamine => Hydrogen Ion + 5'-Methylthioadenosine + Spermine

Enzyme or complex: Spermine Synthase (SPE4, UniProt Q12455)